Nucleoside-Diphosphates (cpd27685) in ModelSEED biochemistry

formula C5H8O9P2R2, charge -2; SMILES *[C@@H]1[C@H](O)[C@@H](COP(=O)([O-])OP(=O)([O-])O)O[C@H]1*

MetaCyc Nucleoside-Diphosphates

Formed in:
- NDP-glucoses <=> Nucleoside-Diphosphates (rxn17587, EC 2.4.1.242)
- AMP + Nucleoside-Triphosphates <=> ADP + Nucleoside-Diphosphates (rxn17701, EC 2.7.4.10)
- Phosphate <=> Nucleoside-Diphosphates (rxn17714, EC 2.7.7.8)
- Deoxycytidine + Nucleoside-Triphosphates <=> H+ + dCMP + Nucleoside-Diphosphates (rxn19454, EC 2.7.1.74)
- ATP + H+ + Nucleoside-Monophosphates <=> ADP + Nucleoside-Diphosphates (rxn20463, EC 2.7.4.4)
- H2O + Nucleoside-Triphosphates <=> Phosphate + H+ + Nucleoside-Diphosphates (rxn20465, EC 3.6.1.15)
- Jadomycin A + NDP-L-digitoxose <=> Jadomycin B + Nucleoside-Diphosphates (rxn22300)
- D-Fructose + NDP-glucoses <=> Sucrose + Nucleoside-Diphosphates (rxn24137, EC 2.4.1.13)
- phytolmonophosphate + Nucleoside-Triphosphates <=> Phytyl diphosphate + Nucleoside-Diphosphates (rxn24429, EC 2.7.4.-)
- 3-Phosphoglycerate + NDP-alpha-D-glucoses <=> 2-O-(alpha-D-Glucopyranosyl)-3-phospho-D-glycerate + Nucleoside-Diphosphates (rxn25196, EC 2.4.1.266)
- H+ + 4,4'-Diaponeurosporenic acid + NDP-glucoses <=> Glycosyl-4,4'-diaponeurosporenoate + Nucleoside-Diphosphates (rxn25491, EC 2.4.1.M33)
- D-Glucose + NDP-alpha-D-glucoses <=> TRHL + Nucleoside-Diphosphates (rxn41403, EC 2.4.1.245)
- an NDP-sugar + a sugar acceptor <=> H+ + Nucleoside-Diphosphates (rxn57096)
- an NDP-D-ribose + beta-D-Gal-(1->4)-alpha-D-GlcNAc-(1->4)-beta-D-Gal-(1->3)-alpha-D-GlcNAc-PP-undecaprenol <=> Nucleoside-Diphosphates + beta-D-Ribf-(1->4)-beta-D-Gal-(1->4)-alpha-D-GlcNAc-(1->4)-beta-D-Gal-(1->3)-alpha-D-GlcNAc-PP-Und (rxn57723)
- an NDP-D-ribose + beta-D-GlcA-(1->4)-alpha-D-Gal-(1->6)-alpha-D-Man-(1->2)-alpha-D-Man-(1->3)-alpha-D-GalNAc-PP-Und <=> Nucleoside-Diphosphates + beta-D-Ribf-(1->4)-beta-D-GlcA-(1->4)-alpha-D-Gal-(1->6)-alpha-D-Man-(1->2)-alpha-D-Man-(1->3)-alpha-D-GalNAc-PP-Und (rxn58778)
- an NDP-D-ribose + alpha-D-GalNAc-(1->3)-alpha-D-GlcNAc-PP-Und <=> Nucleoside-Diphosphates + beta-D-Ribf-(1->4)-alpha-D-GalNAc-(1->3)-alpha-D-GlcNAc-PP-Und (rxn59032)
- an NDP-D-ribose + alpha-L-Fuc-(1->2)-beta-D-Gal-(1->3)-alpha-D-GlcNAc-PP-undecaprenol <=> Nucleoside-Diphosphates + beta-D-Ribf-(1->4)-[alpha-L-Fuc-(1->2)]-beta-D-Gal-(1->3)-alpha-D-GlcNAc-PP-undecaprenol (rxn59644)
- beta-D-Gal-(1->3)-alpha-D-GalNAc-diphospho-ditrans,octacis-undecaprenol + an NDP-D-ribose <=> Nucleoside-Diphosphates + beta-D-Ribf-(1->4)-beta-D-Gal-(1->3)-alpha-D-GalNAc-diphospho-ditrans,octacis-undecaprenol (rxn60713)
- Phosphate + ssRNAs <=> Nucleoside-Diphosphates + ssRNAs (rxn60841)
- Phosphate + RNA-Holder <=> Nucleoside-Diphosphates + RNA-Holder (rxn60842)
Consumed in:
- Alpha-D-aldose-1-phosphates + Nucleoside-Diphosphates <=> Phosphate + H+ + NDP-aldose (rxn17709, EC 2.7.7.37)
- H2O + Nucleoside-Diphosphates <=> Phosphate + 2 H+ + Nucleoside-Monophosphates (rxn20462, EC 3.6.1.6)
- ATP + Nucleoside-Diphosphates <=> ADP + Nucleoside-Triphosphates (rxn48168)